Escherichia coli str. B substr. BL21(DE3) (BioModels MODEL2408040002): Cyanoamino acid metabolism
Organism: Escherichia coli
4 reactions and 6 genes.
The model assigns no subsystems; reactions are grouped by the KEGG pathway of their KEGG reaction, so a group may be only a fragment of its pathway.

1. Glycine hydroxymethyltransferase, reversible (GHMT2r), EC 2.1.2.1
   L-Serine + 5,6,7,8-Tetrahydrofolate <-> Glycine + H2O + 5,10-Methylenetetrahydrofolate  (cytosol)
   Genes: glyA [ECD_02443]

2. L-asparaginase (ASNNpp), EC 3.5.1.1, 3.5.1.38, 3.5.5.4
   L-Asparagine + H2O -> L-Aspartate + Ammonium  (periplasm)
   Genes: ansB [ECD_02787]

3. L-asparaginase (ASNN), EC 3.5.1.1, 3.5.1.38, 3.5.5.4
   L-Asparagine + H2O -> L-Aspartate + Ammonium  (cytosol)
   Genes: ansA [ECD_01736] or iaaA [ECD_00795]

4. Asparagine synthetase (ASNS2), EC 6.3.1.1, 6.3.5.4
   L-Aspartate + ATP + Ammonium -> AMP + L-Asparagine + H+ + Diphosphate  (cytosol)
   Genes: asnA [ECD_03628] or asnB [ECD_00631]